N(6),N(6)-dimethyl-L-lysyl(20)-[histone H4] + 2-oxoglutarate + O2 = N(6)-methyl-L-lysyl(20)-[histone H4] + formaldehyde + succinate + CO2
Rhea reaction RHEA:85907

Participants:
- N(6),N(6)-dimethyl-L-lysyl(20)-[histone H4]: GENERIC:15556; reactive part N(6),N(6)-dimethyl-L-lysine residue (CHEBI:61976, position 20)
- 2-oxoglutarate [2-oxoglutarate(2−)]: CHEBI:16810; formula C5H4O5, charge -2; SMILES O=C([O-])CCC(=O)C(=O)[O-]
- O2 [dioxygen]: CHEBI:15379; formula O2, charge 0; SMILES O=O
- N(6)-methyl-L-lysyl(20)-[histone H4]: GENERIC:15555; reactive part N(6)-methyl-L-lysine residue (CHEBI:61929, position 20)
- formaldehyde: CHEBI:16842; formula CH2O, charge 0; SMILES C=O
- succinate [succinate(2−)]: CHEBI:30031; formula C4H4O4, charge -2; SMILES O=C([O-])CCC(=O)[O-]
- CO2 [carbon dioxide]: CHEBI:16526; formula CO2, charge 0; SMILES O=C=O
Reaction SMILES (left to right): *N[C@@H](CCCC[NH+](C)C)C(*)=O.O=C([O-])CCC(=O)C(=O)[O-].O=O>>*N[C@@H](CCCC[NH2+]C)C(*)=O.[H]C([H])=O.O=C([O-])CCC(=O)[O-].O=C=O
Status: approved, chemically balanced.
Gene Ontology function: GO:0035575 histone H4K20 demethylase activity
Cross-references: MetaCyc RXN-20633

Enzymes curated in Swiss-Prot (12 proteins, 4 organisms):
- Homo sapiens (Human): KDM1A, Lysine-specific histone demethylase 1A (O60341; physiological direction left-to-right; experimental; PMID:26214369); RAD23A, Lysine-specific demethylase RAD23A (P54725; physiological direction left-to-right; experimental; PMID:32209475); RAD23B, Lysine-specific demethylase RAD23B (P54727; physiological direction left-to-right; experimental; PMID:32209475); RSBN1, Lysine-specific demethylase 9 (Q5VWQ0; physiological direction left-to-right; by similarity)
- Mus musculus (Mouse): Rad23a, Lysine-specific demethylase RAD23A (P54726; physiological direction left-to-right; by similarity); Rad23b, Lysine-specific demethylase RAD23B (P54728; physiological direction left-to-right; by similarity); Kdm1a, Lysine-specific histone demethylase 1A (Q6ZQ88; physiological direction left-to-right; by similarity); Rsbn1, Lysine-specific demethylase 9 (Q80T69; physiological direction left-to-right; experimental; PMID:28867287, PMID:34185806)
- Bos taurus (Bovine): RAD23A, Lysine-specific demethylase RAD23A (A3KMV2; physiological direction left-to-right; by similarity); RAD23B, Lysine-specific demethylase RAD23B (Q29RK4; physiological direction left-to-right; by similarity)
- Rattus norvegicus (Rat): Kdm1a, Lysine-specific histone demethylase 1A (A0A8I6G2K8; physiological direction left-to-right; by similarity); Rad23b, Lysine-specific demethylase RAD23B (Q4KMA2; physiological direction left-to-right; by similarity)

Literature: PMID:32209475, PMID:28867287, PMID:34185806
